LDS-751
KEGG compound C11601

## Properties
* Formula: C21H23N2S. O4Cl
* Exact mass: 434.1067
* Mol weight: 434.9363

## Cross-references
* CAS: 76433-29-9
* PubChem: 13766
* ChEBI: 52099
* NIKKAJI: J972.681K
